Tryptophan–melatonin pathway remodelling in glioma
Hierarchical Disruption of the Tryptophan–Melatonin Axis Contributes to Glioma Progression Through AKT/ERK/STAT3 Signalling. Bo Tan, et al. J Cell Mol Med. 2026 Jun;30(11). PMC13263238, F1

Schematic overview of tryptophan–melatonin pathway remodelling in glioma. Diagram illustrating the metabolic conversion of tryptophan to serotonin and melatonin via AANAT and ASMT, and signalling through melatonin receptors MTNR1A (MT1) and MTNR1B (MT2). The alternative kynurenine pathway mediated by IDO/TDO is also shown. In glioma, reduced expression of MTNR1A and ASMT is associated with impaired melatonin signalling and enhanced activation of oncogenic and immune‐modulatory pathways, including PI3K/AKT, ERK/MAPK and AHR‐related signalling

Candidate Homo sapiens genes, from OCR of the figure and alias matching: IDO1, MTNR1A, MB, AANAT
